Pathway figure: Dysregulated ubiquitination pathway drives osteosarcoma malignancy
Paper: Ubiquitination in osteosarcoma: unveiling the impact on cell biology and therapeutic strategies. Jianlin Shen, et al. Cancer Biol Med. 2024 Oct 15;21(10). PMC11523277, F3
Automatic matches of the figure's words to Homo sapiens gene names (unchecked): PDGFRB, TRIM21, SACK1H, ARIH1, KEAP1, TRIM46, CTNNB1, RHOA, A1BG, MYCBP, S100A11, USP9X, USP5, RNF180, TRAIP, HDAC4, CHPF, CBX4, CDK7, POLE2, MDM2, USP22, PCNA, TRIM22, IGFBP3, SKP2, KLF6, RUNX2, USP7, NLRP3, EPIC1, SIRT1, USP1, MEF2D, L3MBTL2, CD44, ALKBH5, RNF40, MTOR

Caption: Dysregulated ubiquitination pathway drives osteosarcoma malignancy. Proliferation: Proliferation of osteosarcoma is regulated by intricate ubiquitination processes. UBE2O ubiquitinates L3MBTL2, bolstering NF-κβ expression and tumor growth. LAMTOR5-AS1 halts proliferation by blocking NRF2 ubiquitination, augmenting heme oxygenase-1 levels. TRIM21 reduces PDGFRβ via ubiquitination, inhibiting tumor expansion. A1BG-AS1 enhances proliferation by inhibiting miR-148a-3p and upregulating USP22, inhibiting SIRT1 ubiquitination. High E2 levels facilitate USP7-NLRP3 interaction, removing K48-linked ubiquitination, boosting NLRP3 inflammasome and proliferation. Invasion: Invasion is curbed by EPIC1-mediated MEF2D ubiquitination and degradation. TRAIP promotes Kank1 polyubiquitination, downregulating IGFBP3 and activating Akt, fostering invasion. FAM83H stabilizes β-catenin, upregulating cyclin D1, vimentin, and snail, promoting invasion. HDAC4 overexpression elevates PCNA while decreasing ubiquitinated PCNA, enhancing invasion. miR-140 or USP22 knockdown triggers LSD1 ubiquitination and degradation, inhibiting invasion. Migration: KEAP1-259aa interacts with ARIH1 to promote the proteasomal degradation of cytoplasmic vimentin, inhibiting osteosarcoma cell migration. CircRNA_0002669 promotes osteosarcoma cell migration by preventing MYCBP ubiquitination. USP1 interacts with TAZ, activating the Hippo signaling pathway and promoting cell migration. CHPF inhibits SKP2 ubiquitination and activates the Akt signaling pathway, promoting osteosarcoma migration. RNF180 ubiquitinates Cbx4, upregulating KLF6 and downregulating Runx2, inhibiting cell migration. Metastasis: S100A11 interacts with USP9X to stimulate the JAK2/STAT3 signaling pathway, promoting lung metastasis in osteosarcoma patients. USP5 deubiquitinates GLI1, activating the Hedgehog signaling pathway and promoting osteosarcoma metastasis. ALKBH5 increases the expression of USP22 and RNF40, inhibiting histone H2A single ubiquitination. RNF40, ubiquitinated on H2B, inhibits H2A ubiquitination in tumors, interacting with the DDB1-CUL4-based ubiquitin E3 ligase complex to promote osteosarcoma metastasis. CDK7 inhibits TRIM21-mediated GRP78 ubiquitination, and promoting osteosarcoma metastasis. miR-137 can inhibit osteosarcoma metastasis by targeting LAPTM4B to stabilize RhoA protein. Apoptosis: POLE2 enhances CD44 expression by inhibiting MDM2-mediated ubiquitination, subsequently activating the RAC signaling pathway to promote osteosarcoma cell apoptosis. TRIM22 inhibits osteosarcoma progression through Nrf2-mediated (ROS) imbalance. The p27 Thr187Ala knock-in mutation disrupts SCFSkp2 E3 ligase-mediated p27 ubiquitination, leading to p27 Thr187Ala accumulation and promoting osteosarcoma cell apoptosis. TRIM46 interacts with PPAR, ubiquitinates PPAR, activates the NF-κβ signaling pathway, and induces apoptosis
